SynGO synapse annotation of Dag1
GO-CAM causal activity model. Organism: Mus musculus.
Rationale: Fig 4 Neuronal DG ablation leads to selective loss of markers of CCK-positive basket cell terminals Literal "We found that markers for presynaptic terminals from CCK-positive interneurons were virtually absent in CA1 pyramidal layer of DG cKO mice (Fig. 4A-D,G, I,K)."Synaptotagmin 2 and PV immunolabeling was still present in typical punctate distribution in the pyramidal layer of cKO mice (Fig. 4A-D,H, J ), demonstrating the specific requirement of DG for formation of presynaptic terminals from CCK-positive interneurons. Fig 8 h,i,j Formation and maintenance of CCK-positive basket cell terminals require neuronal DG Literal "Examination of VGluT3-positive terminals at 28 dpi in Cre-expressing regions of CA1 pyramidal layer revealed a moderate but significant reduction of VGluT3 puncta density and size in homozygously floxed mice compared with contralateral side compared with the ipsilateral side of heterozygously floxed mice (Fig. 8H). VGluT3- positive terminals in heterozygous mice were not affected. Compromised VGluT3 immunolabeling was also found at later time points in homozygous mice, and the effect became more prominent with increased time after injection (Fig. 8I, J ). Together, these results provide strong evidence for a role of DG bothin synapse formation and in retrograde trans-synaptic signaling for maintenance of CCK-positive terminals." 9/11/2017 Pim - DAG1 protein is a postsynaptic protein in GABAergic synapses onto hippocampal pyramidal neurons. - Postsynaptic DAG1 is needed for localization of GABARs to the PSD (Fig.3) --> term 'regulation of neurotransmitter receptor localization to postsynaptic specialization membrane (GO:0098696)' - Postsynaptic DAG1 is needed for formation and maintenance of functional axon terminals from CCK-positive basket cells onto hippocampal pyramidal neurons. (Fig.4, 5, 7,8 ,9, 10) --> term 'retrograde trans-synaptic signaling by trans-synaptic protein complex (GO:0098942)' regulates 'presynapse organization' Note: The presynaptic partner protein remains unidentified, but is shown not to be neurexin: "Therefore, DG function for CCK-positive terminals is likely neurexin-independent, which suggests that a novel presynaptic receptor might be involved in this trans-synaptic connection.". Experimental description: The experiments were done in mice Literal "Mice harboring loxP sites in exon 2 of Dag1 were obtained from The Jackson Laboratory.NEX-Cre transgenic mice were used to achieve selective ablation of neuronal DG"

Annotated activities:
1. activity of Dag1 [confocal microscopy, knockout, patch-clamp recording: PMID 27707967]
   part of: retrograde trans-synaptic signaling by trans-synaptic protein complex (occurs in GABA-ergic synapse (part of hippocampal formation)) [PMID 27707967]
2. activity of Dag1 [confocal microscopy, knockout, patch-clamp recording: PMID 27707967]
   part of: retrograde trans-synaptic signaling by trans-synaptic protein complex (occurs in GABA-ergic synapse (part of neocortex)) [PMID 27707967]

Gene products: Dag1